Curated chemical-gene interactions, Comparative Toxicogenomics Database
Organism: Canis lupus familiaris

Effects on cell and tissue processes:
- the compound inhibits the reaction [favipiravir results in increased negative regulation of viral process], in Madin Darby Canine Kidney Cells (PMID 15728892)

Compound: Hypoxanthine (MeSH D019271)
